Curated chemical-gene interactions, Comparative Toxicogenomics Database
Organism: organism not stated

The compound results in decreased activity of protein:
- ELAVL3 (PMID 19192392)

Compound: rhamnetin (MeSH C063423)
